bifenazate
Tetranychus urticae, Comparative Toxicogenomics Database, MeSH C508134

Interactions in context:
- bifenazate promotes the reaction [gamma-Aminobutyric Acid results in increased activity of RDL protein] (PMID 22330756)
